Reaction: O2 + 3-Hydroxyanthranilate <-> 2 H2O + Oxidized donor (SABIO-RK)

Escherichia coli: laccase (EC 1.10.3.2), cueO (P36649). Source: Oxidation of phenolate siderophores by the multicopper oxidase encoded by the Escherichia coli yacK gene (PMID 11466290).
  - O2 + 3-Hydroxyanthranilate => H2O + Oxidized donor; cofactor Cu2+; recombinant; pH 5, 40 °C; concentration(3-Hydroxyanthranilate) 1e-05 to 0.0016 M, concentration(Cu2+) 0.001 M, Km(3-Hydroxyanthranilate) 0.00069 M, Vmax 0.001065 mol s^-1 g^-1